Automatic matches of the figure's words to Homo sapiens gene names (unchecked): IDO1, IDO2, QPRT
Automatic matches of the figure's words to Mus musculus gene names (unchecked): oh, Ido1, Ido2, Qprt

Caption: Pathways of tryptophan metabolism. Of the dietary tryptophan, 99% is metabolized via indoleamine 2, 3-dioxygenase (IDO) and tryptophan 2, 3-dioxygenase (TDO) to form kynurenine degradation products (red arrows). Additional enzymes in the pathway, kynurenine aminotransferase (KAT), monoamine oxidase (MAO), quinolinic-acid phosphoribosyl transferase (QPRT) and 3-hydroxyanthranilic acid oxidase (HAO), promote immune suppression through the inhibition of pro-inflammatory T-cells and induction of regulatory T-cell populations that stimulate pathologies as a result of insufficient or excessive immune suppression.
Paper: The Role of Indoleamine 2, 3-Dioxygenase in Immune Suppression and Autoimmunity. Jacques C. Mbongue, et al. Vaccines (Basel). 2015 Sep;3(3):703-729. PMC4586474, F1
Pathway figure: Pathways of tryptophan metabolism
